Synj2, synaptojanin 2 (Mus musculus)

Lipid-related gene in the LIPID MAPS Proteome Database (LMP001398). Gene ID 20975. UniProt Q9D2G5.

Synonyms: AI481647; SJ2; mKIAA0348
Map Location: 17 A2-A3.1 17 3.59 cM
GO function: nucleic acid binding (IEA); nucleotide binding (IEA); phosphatidylinositol-4,5-bisphosphate 5-phosphatase activity (IDA)
GO process: phosphatidylinositol dephosphorylation (IEA)
Domains: Domain of unknown function DUF1866; Endonuclease/exonuclease/phosphatase; Inositol polyphosphate-related phosphatase; Nucleotide-binding alpha-beta plait domain; RNA recognition motif domain; SAC domain